A compound

Properties:
- Formula: C6H5NO3
- Exact mass: 139.0269
- Mol weight: 139.11

Reactions:
- this compound + 2 NADH + 2 H+ <=> 3-Hydroxyaminophenol + 2 NAD+ + H2O (R09288, EC 1.7.1.-)

Pathways:
- Aminobenzoate degradation (map00627)
- Microbial metabolism in diverse environments (map01120)

Name of this compound: 3-Nitrophenol
KEGG compound C14418
Also called: m-Hydroxynitrobenzene

Cross-references:
- CAS: 554-84-7
- PubChem: 17395418
- ChEBI: 34346
- PDB-CCD: ZCQ[PDBj]
- J-GLOBAL: J2.655G
